CA5BP1 (Homo sapiens): relations recorded in HumanCyc
Pathway Commons derived these pairs by rule from the database's reactions. Any PMIDs belong to those reactions, and may not test the pair.

CA5BP1 catalyses a step that follows the step catalysed by ALDH6A1 [PMID 10947204]; SLC4A10; SLC4A5 [PMID 11788353]; SLC4A8 [PMID 11133997].
CA5BP1 catalyses a step that precedes the step catalysed by BST1; CD38 [PMID 8253715]; DNM1; DNM1L; DNM2; DNM3; ENPP1; ENPP3; ENTPD1 [PMID 8529670, 8955160]; ENTPD3; ENTPD8; GAPDH; GCH1 [PMID 2500984, 8068008]; GGCX [PMID 9845520, 12475254]; LCMT2; LSG1; MTG1; NOCT [PMID 31147539]; NTPCR [PMID 17291528]; PAICS [PMID 2253271].
CA5BP1 controls consumption of hydrogencarbonate.
CA5BP1 controls production of carbon dioxide; water.